# Senkinkeimeisan
KEGG drug D09089

## Properties
- Component: Rhubarb, Peach kernel, Japanese angelica root

## Efficacy
- Analgesic, Anti-inflammatory

## Classification
- Risk category of Japanese OTC drugs > Second-class OTC drugs > TCM formulas > Senkinkeimeisan
- Traditional Chinese Medicine in Japan > Formulas > Formulas for blood > Formulas for removing blood stasis

## Cross-references
- PubChem: 96025769
